EC 4.3.3.6: pyridoxal 5'-phosphate synthase (glutamine hydrolyzing)

Reaction catalysed:
- aldehydo-D-ribose 5-phosphate + D-glyceraldehyde 3-phosphate + L-glutamine = pyridoxal 5'-phosphate + L-glutamate + phosphate + 3 H2O + H(+)
Comments:
- The ammonia is provided by the glutaminase subunit and channeled to the active site of the lyase subunit by a 100 A tunnel.
- The enzyme can also use ribulose 5-phosphate and dihydroxyacetone phosphate.
- The enzyme complex is found in aerobic bacteria, archeae, fungi and plants.
Class: Lyases (EC 4.-.-.-) > Carbon-nitrogen lyases (EC 4.3.-.-) > Amine-lyases (EC 4.3.3.-)
Rhea reactions: aldehydo-D-ribose 5-phosphate + D-glyceraldehyde 3-phosphate + L-glutamine = pyridoxal 5'-phosphate + L-glutamate + phosphate + 3 H2O + H(+) (RHEA:31507)
Pathways recorded on its proteins:
- Cofactor biosynthesis; pyridoxal 5'-phosphate biosynthesis (461)

Swiss-Prot proteins (461 in 277 organisms):
- Acidothermus cellulolyticus (strain ATCC 43068 / DSM 8971 / 11B): pdxT (A0LUK9)
- Actinobacillus pleuropneumoniae serotype 3 (strain JL03): pdxS (B0BUD0), pdxT (B0BUD1)
- Actinobacillus pleuropneumoniae serotype 5b (strain L20): pdxS (A3MZT8), pdxT (A3MZT9)
- Actinobacillus pleuropneumoniae serotype 7 (strain AP76): pdxS (B3GXB6), pdxT (B3GXB7)
- Aeropyrum pernix (strain ATCC 700893 / DSM 11879 / JCM 9820 / NBRC 100138 / K1): pdxS (Q9YFK2), pdxT (Q9YFK4)
- Anoxybacillus flavithermus (strain DSM 21510 / WK1): pdxS (B7GFL8), pdxT (B7GFL9)
- Arabidopsis thaliana (Mouse-ear cress): PDX11 (O80448), PDX13 (Q8L940), PDX2 (Q8LAD0)
- Archaeoglobus fulgidus (strain ATCC 49558 / DSM 4304 / JCM 9628 / NBRC 100126 / VC-16): pdxS (O29742), pdxT (O29741)
- Arthrobacter sp. (strain FB24): pdxT (A0JXB5)
- Aspergillus nidulans (strain FGSC A4 / ATCC 38163 / CBS 112.46 / NRRL 194 / M139) (Emericella nidulans): pyroA (Q9UW83)
- Azobacteroides pseudotrichonymphae genomovar. CFP2: pdxT (B6YQU3)
- Bacillus anthracis: pdxS (Q81W27), pdxT (Q81W26)
- Bacillus anthracis (strain A0248): pdxS (C3P8Q3), pdxT (C3P8Q4)
- Bacillus anthracis (strain CDC 684 / NRRL 3495): pdxS (C3LIY7), pdxT (C3LIY8)
- Bacillus cereus (strain 03BB102): pdxS (C1ES17), pdxT (C1ES18)
- Bacillus cereus (strain AH187): pdxS (B7HPS6), pdxT (B7HPS7)
- Bacillus cereus (strain AH820): pdxS (B7JJC6), pdxT (B7JJC7)
- Bacillus cereus (strain ATCC 10987 / NRS 248): pdxS (Q73FJ5), pdxT (Q73FJ4)
- Bacillus cereus (strain ATCC 14579 / DSM 31 / CCUG 7414 / JCM 2152 / NBRC 15305 / NCIMB 9373 / NCTC 2599 / NRRL B-3711): pdxS (Q81JC6), pdxT (Q81JC5)
- Bacillus cereus (strain B4264): pdxS (B7HII3), pdxT (B7HII4)
- Bacillus cereus (strain G9842): pdxS (B7IS29), pdxT (B7IS30)
- Bacillus cereus (strain Q1): pdxS (B9IYH8), pdxT (B9IYH9)
- Bacillus cereus (strain ZK / E33L): pdxS (Q63HF8), pdxT (Q63HF7)
- Bacillus cytotoxicus (strain DSM 22905 / CIP 110041 / 391-98 / NVH 391-98): pdxS (A7GJS8), pdxT (A7GJS9)
- Bacillus licheniformis (strain ATCC 14580 / DSM 13 / JCM 2505 / CCUG 7422 / NBRC 12200 / NCIMB 9375 / NCTC 10341 / NRRL NRS-1264 / Gibson 46): pdxS (Q65PL2), pdxT (Q65PL1)
- Bacillus mycoides (strain KBAB4) (Bacillus weihenstephanensis): pdxS (A9VM99), pdxT (A9VMA0)
- Bacillus pumilus (strain SAFR-032): pdxS (A8FAD5), pdxT (A8FAD6)
- Bacillus subtilis (strain 168): pdxS (P37527), pdxT (P37528)
- Bacillus thuringiensis (strain Al Hakam): pdxT (A0R890)
- Bacillus thuringiensis subsp. konkukian (strain 97-27): pdxS (Q6HQ05), pdxT (Q6HQ04)
- Bacillus velezensis (strain DSM 23117 / BGSC 10A6 / LMG 26770 / FZB42) (Bacillus amyloliquefaciens subsp. plantarum): pdxS (A7Z0D3), pdxT (A7Z0D4)
- Bifidobacterium adolescentis (strain ATCC 15703 / DSM 20083 / NCTC 11814 / E194a): pdxS (A1A3A5), pdxT (A1A3A4)
- Bifidobacterium animalis subsp. lactis (strain AD011): pdxS (B8DWP6)
- Bifidobacterium longum (strain DJO10A): pdxS (B3DT80)
- Bifidobacterium longum (strain NCC 2705): pdxS (Q8G574), pdxT (Q8G575)
- Bifidobacterium longum subsp. infantis (strain ATCC 15697 / DSM 20088 / JCM 1222 / NCTC 11817 / S12): pdxS (B7GUB5)
- Brevibacillus brevis (strain 47 / JCM 6285 / NBRC 100599): pdxT (C0ZH53)
- Caldanaerobacter subterraneus subsp. tengcongensis (strain DSM 15242 / JCM 11007 / NBRC 100824 / MB4) (Thermoanaerobacter tengcongensis): pdxS (Q8RBJ3), pdxT (Q8RBJ4)
- Caldicellulosiruptor bescii (strain ATCC BAA-1888 / DSM 6725 / KCTC 15123 / Z-1320) (Anaerocellum thermophilum): pdxT (B9MKY8)
- Caldicellulosiruptor saccharolyticus (strain ATCC 43494 / DSM 8903 / Tp8T 6331): pdxT (A4XIB6)
- Caldivirga maquilingensis (strain ATCC 700844 / DSM 13496 / JCM 10307 / IC-167): pdxT (A8MAY1)
- Carboxydothermus hydrogenoformans (strain ATCC BAA-161 / DSM 6008 / Z-2901): pdxT (Q3A8Q0)
- Cenarchaeum symbiosum (strain A): pdxT (A0RTP4)
- Cercospora nicotianae (Barn spot disease fungus): PDX1 (O59905)
- Chloroflexus aggregans (strain MD-66 / DSM 9485): pdxS (B8G663), pdxT (B8G664)
- Chloroflexus aurantiacus (strain ATCC 29364 / DSM 637 / Y-400-fl): pdxS (B9LIK3), pdxT (B9LIK4)
- Chloroflexus aurantiacus (strain ATCC 29366 / DSM 635 / J-10-fl): pdxS (A9WFT9), pdxT (A9WFU0)
- Clavibacter michiganensis subsp. michiganensis (strain NCPPB 382): pdxT (A5CS10)
- Clavibacter sepedonicus (Clavibacter michiganensis subsp. sepedonicus): pdxT (B0REB6)
- Clostridium acetobutylicum (strain ATCC 824 / DSM 792 / JCM 1419 / IAM 19013 / LMG 5710 / NBRC 13948 / NRRL B-527 / VKM B-1787 / 2291 / W): pdxS (Q97LG7), pdxT (Q97LG6)
- Clostridium beijerinckii (strain ATCC 51743 / NCIMB 8052) (Clostridium acetobutylicum): pdxT (A6M3G5)
- Clostridium botulinum (strain Langeland / NCTC 10281 / Type F): pdxS (A7GH18)
- Clostridium botulinum (strain Loch Maree / Type A3): pdxS (B1KYX5), pdxT (B1KYX4)
- Clostridium kluyveri (strain ATCC 8527 / DSM 555 / NBRC 12016 / NCIMB 10680 / K1): pdxT (A5MZY0)
- Clostridium kluyveri (strain NBRC 12016): pdxT (B9E3V5)
- Clostridium novyi: pdxS (Q84IL8)
- Clostridium pasteurianum: pdxS (P81356)
- Corynebacterium diphtheriae (strain ATCC 700971 / NCTC 13129 / Biotype gravis): pdxS (P60800), pdxT (Q6NK10)
- Corynebacterium efficiens (strain DSM 44549 / YS-314 / AJ 12310 / JCM 11189 / NBRC 100395): pdxS (Q8FPJ9)
- Corynebacterium glutamicum (strain ATCC 13032 / DSM 20300 / JCM 1318 / BCRC 11384 / CCUG 27702 / LMG 3730 / NBRC 12168 / NCIMB 10025 / NRRL B-2784 / 534): pdxS (P82134), pdxT (Q8NS90)
- Corynebacterium glutamicum (strain R): pdxT (A4QCC4)
- Corynebacterium jeikeium (strain K411): pdxT (Q4JVD5)
- Corynebacterium urealyticum (strain ATCC 43042 / DSM 7109): pdxS (B1VDJ3)
- Cutibacterium acnes (strain DSM 16379 / KPA171202) (Propionibacterium acnes): pdxS (Q6A948), pdxT (Q6A947)
- Dehalococcoides mccartyi (strain ATCC BAA-2100 / JCM 16839 / KCTC 5957 / BAV1): pdxS (A5FS82), pdxT (A5FRL6)
- Dehalococcoides mccartyi (strain ATCC BAA-2266 / KCTC 15142 / 195) (Dehalococcoides ethenogenes (strain 195)): pdxS (Q3Z9H3), pdxT (Q3Z8V9)
- Dehalococcoides mccartyi (strain CBDB1): pdxS (Q3ZZB8), pdxT (Q3ZX06)
- Deinococcus geothermalis (strain DSM 11300 / CIP 105573 / AG-3a): pdxT (Q1IZC9)
- Deinococcus radiodurans (strain ATCC 13939 / DSM 20539 / JCM 16871 / CCUG 27074 / LMG 4051 / NBRC 15346 / NCIMB 9279 / VKM B-1422 / R1): pdxS (Q9RUL7), pdxT (Q9RUL8)
- Desulfitobacterium hafniense (strain DSM 10664 / DCB-2): pdxS (B8FZR3), pdxT (B8FZR4)
- Desulfitobacterium hafniense (strain Y51): pdxS (Q24PK7), pdxT (Q24PK8)
- Desulforamulus reducens (strain ATCC BAA-1160 / DSM 100696 / MI-1) (Desulfotomaculum reducens): pdxT (A4J0G0)
- Desulforudis audaxviator (strain MP104C): pdxT (B1I158)
- Desulfovibrio desulfuricans (strain ATCC 27774 / DSM 6949 / MB): pdxS (B8J2D5)
- Desulfurococcus amylolyticus (strain DSM 18924 / JCM 16383 / VKM B-2413 / 1221n) (Desulfurococcus kamchatkensis): pdxS (B8D3X7)
- Dictyoglomus thermophilum (strain ATCC 35947 / DSM 3960 / H-6-12): pdxS (B5YF85), pdxT (B5YF84)
- Dictyoglomus turgidum (strain DSM 6724 / Z-1310): pdxS (B8E121), pdxT (B8E120)
- Dictyostelium discoideum (Social amoeba): pdx1 (Q54J47), pdx2 (Q54J48)
- Exiguobacterium artemiae (strain DSM 17290 / CCUG 55495 / CIP 109462 / JCM 13490 / 255-15) (Exiguobacterium sibiricum): pdxT (B1YGC2)
- Fervidobacterium nodosum (strain ATCC 35602 / DSM 5306 / Rt17-B1): pdxT (A7HNV0)
- Francisella philomiragia subsp. philomiragia (strain ATCC 25017 / CCUG 19701 / FSC 153 / O#319-036): pdxS (B0TZ17), pdxT (B0TZ16)
- Francisella tularensis: pdxS (O69190)
- Francisella tularensis subsp. holarctica (strain FTNF002-00 / FTA): pdxS (A7NDQ3), pdxT (A7NDQ2)
- Francisella tularensis subsp. holarctica (strain LVS): pdxS (Q2A260), pdxT (Q2A261)
- Francisella tularensis subsp. holarctica (strain OSU18): pdxS (Q0BKT2), pdxT (Q0BKT3)
- Francisella tularensis subsp. mediasiatica (strain FSC147): pdxS (B2SDL5), pdxT (B2SDL4)
- Francisella tularensis subsp. novicida (strain ATCC 15482 / CCUG 33449 / U112): pdxS (A0Q5I1), pdxT (A0Q5I2)
- Francisella tularensis subsp. tularensis (strain FSC 198): pdxS (Q14IU8), pdxT (Q14IU7)
- Francisella tularensis subsp. tularensis (strain SCHU S4 / Schu 4): pdxS (Q5NHE6), pdxT (Q5NHE5)
- Francisella tularensis subsp. tularensis (strain WY96-3418): pdxS (A4IZB5), pdxT (A4IZB4)
- Frankia alni (strain DSM 45986 / CECT 9034 / ACN14a): pdxT (Q0RNV0)
- Frankia casuarinae (strain DSM 45818 / CECT 9043 / HFP020203 / CcI3): pdxT (Q2JD98)
- Fusobacterium nucleatum subsp. nucleatum (strain ATCC 25586 / DSM 15643 / BCRC 10681 / CIP 101130 / JCM 8532 / KCTC 2640 / LMG 13131 / VPI 4355): pdxS (Q8RDP7)
- Geobacillus kaustophilus (strain HTA426): pdxS (Q5L3Y2), pdxT (Q5L3Y1)
- Geobacillus sp. (strain WCH70): pdxS (C5D337), pdxT (C5D338)
- Geobacillus stearothermophilus (Bacillus stearothermophilus): pdxT (P83813)
- Geobacillus thermodenitrificans (strain NG80-2): pdxS (A4IJ94), pdxT (A4IJ95)
- Ginkgo biloba (Ginkgo) (Maidenhair tree): PDX1 (Q9AT63)
- Haemophilus ducreyi (strain 35000HP / ATCC 700724): pdxS (Q7VL86), pdxT (Q7VL87)
- Haemophilus influenzae (strain 86-028NP): pdxS (Q4QJU5), pdxT (Q4QJU4)
- Haemophilus influenzae (strain ATCC 51907 / DSM 11121 / KW20 / Rd): pdxS (P45293), pdxT (P45294)
- Haemophilus influenzae (strain PittEE): pdxS (A5UBN2), pdxT (A5UBN1)
- Haemophilus influenzae (strain PittGG): pdxS (A5UF86), pdxT (A5UF87)
- Halalkalibacterium halodurans (strain ATCC BAA-125 / DSM 18197 / FERM 7344 / JCM 9153 / C-125) (Bacillus halodurans): pdxS (Q9KGN6), pdxT (Q9KGN5)
- Haloarcula marismortui (strain ATCC 43049 / DSM 3752 / JCM 8966 / VKM B-1809) (Halobacterium marismortui): pdxS (Q5V1G7), pdxT (Q5UZW7)
- Halobacterium salinarum (strain ATCC 29341 / DSM 671 / R1): pdxS (B0R6D5), pdxT (B0R879)
- Halobacterium salinarum (strain ATCC 700922 / JCM 11081 / NRC-1) (Halobacterium halobium): pdxS (Q9HP57), pdxT (Q9HMD2)
- Haloquadratum walsbyi (strain DSM 16790 / HBSQ001): pdxS (Q18F41), pdxT (Q18KL6)
- Halorubrum lacusprofundi (strain ATCC 49239 / DSM 5036 / JCM 8891 / ACAM 34): pdxS (B9LRS6), pdxT (B9LSC8)
- Heliobacterium modesticaldum (strain ATCC 51547 / Ice1): pdxS (B0TAQ4)
- Herpetosiphon aurantiacus (strain ATCC 23779 / DSM 785 / 114-95): pdxS (A9B891), pdxT (A9B890)
- Hevea brasiliensis (Para rubber tree) (Siphonia brasiliensis): PDX1 (Q39963)
- Hyperthermus butylicus (strain DSM 5456 / JCM 9403 / PLM1-5): pdxS (A2BLL5), pdxT (A2BLL6)
- Ignicoccus hospitalis (strain KIN4/I / DSM 18386 / JCM 14125): pdxT (A8A8T7)
- Kineococcus radiotolerans (strain ATCC BAA-149 / DSM 14245 / SRS30216): pdxT (A6WCI3)
- Korarchaeum cryptofilum (strain OPF8): pdxT (B1L4Z3)
- Koribacter versatilis (strain Ellin345): pdxT (Q1IQH8)
- Kosmotoga olearia (strain ATCC BAA-1733 / DSM 21960 / TBF 19.5.1): pdxT (C5CG73)
- Leifsonia xyli subsp. xyli (strain CTCB07): pdxS (Q6AFB9), pdxT (Q6AFB8)
- Listeria innocua serovar 6a (strain ATCC BAA-680 / CLIP 11262): pdxS (Q929R9), pdxT (Q929R8)
- Listeria monocytogenes serotype 4a (strain HCC23): pdxS (B8DH17), pdxT (B8DH16)
- Listeria monocytogenes serotype 4b (strain CLIP80459): pdxS (C1KX53), pdxT (C1KX54)
- Listeria monocytogenes serotype 4b (strain F2365): pdxS (Q71XR3), pdxT (Q71XR2)
- Listeria monocytogenes serovar 1/2a (strain ATCC BAA-679 / EGD-e): pdxS (Q8Y5G2), pdxT (Q8Y5G1)
- Listeria welshimeri serovar 6b (strain ATCC 35897 / DSM 20650 / CCUG 15529 / CIP 8149 / NCTC 11857 / SLCC 5334 / V8): pdxS (A0AKK8), pdxT (A0AKK9)
- Macrococcoides caseolyticum (strain JCSC5402) (Macrococcus caseolyticus): pdxS (B9E8T2)
- Metallosphaera sedula (strain ATCC 51363 / DSM 5348 / JCM 9185 / NBRC 15509 / TH2): pdxS (A4YI11), pdxT (A4YI12)
- Methanobrevibacter smithii (strain ATCC 35061 / DSM 861 / OCM 144 / PS): pdxT (A5UK48)
- Methanocaldococcus jannaschii (strain ATCC 43067 / DSM 2661 / JAL-1 / JCM 10045 / NBRC 100440) (Methanococcus jannaschii): pdxS (Q58090), pdxT (Q59055)
- Methanocella arvoryzae (strain DSM 22066 / NBRC 105507 / MRE50): pdxT (Q0W8A8)
- Methanococcoides burtonii (strain DSM 6242 / NBRC 107633 / OCM 468 / ACE-M): pdxT (Q12YR6)
- Methanococcus aeolicus (strain ATCC BAA-1280 / DSM 17508 / OCM 812 / Nankai-3): pdxS (A6UWM0), pdxT (A6UWZ3)
- Methanococcus maripaludis (strain C5 / ATCC BAA-1333): pdxS (A4G086), pdxT (A4G0R6)
- Methanococcus maripaludis (strain C6 / ATCC BAA-1332): pdxS (A9A8I8), pdxT (A9A909)
- Methanococcus maripaludis (strain C7 / ATCC BAA-1331): pdxS (A6VI92), pdxT (A6VHR9)
- Methanococcus maripaludis (strain DSM 14266 / JCM 13030 / NBRC 101832 / S2 / LL): pdxS (Q6M115), pdxT (P0C036)
- Methanococcus vannielii: pdxS (Q50841)
- Methanococcus vannielii (strain ATCC 35089 / DSM 1224 / JCM 13029 / OCM 148 / SB): pdxS (A6UR91), pdxT (A6UQT7)
- Methanocorpusculum labreanum (strain ATCC 43576 / DSM 4855 / Z): pdxS (A2SPJ9), pdxT (A2SPK0)
- Methanoculleus marisnigri (strain ATCC 35101 / DSM 1498 / JR1): pdxT (A3CRE5)
- Methanopyrus kandleri (strain AV19 / DSM 6324 / JCM 9639 / NBRC 100938): pdxS (Q8TVL8), pdxT (Q8TWH2)
- Methanoregula boonei (strain DSM 21154 / JCM 14090 / 6A8): pdxT (A7I472)
- Methanosarcina acetivorans (strain ATCC 35395 / DSM 2834 / JCM 12185 / C2A): pdxS (Q8TQH6), pdxT (Q8TQH7)
- Methanosarcina barkeri (strain Fusaro / DSM 804): pdxT (Q465J4)
- Methanosarcina mazei (strain ATCC BAA-159 / DSM 3647 / Goe1 / Go1 / JCM 11833 / OCM 88) (Methanosarcina frisia): pdxS (Q8PUA5), pdxT (Q8PUA4)
- Methanosphaera stadtmanae (strain ATCC 43021 / DSM 3091 / JCM 11832 / MCB-3): pdxS (Q2NI73), pdxT (Q2NGI4)
- Methanosphaerula palustris (strain ATCC BAA-1556 / DSM 19958 / E1-9c): pdxT (B8GE19)
- Methanospirillum hungatei JF-1 (strain ATCC 27890 / DSM 864 / NBRC 100397 / JF-1): pdxT (Q2FTH1)
- Methanothermobacter thermautotrophicus (strain ATCC 29096 / DSM 1053 / JCM 10044 / NBRC 100330 / Delta H) (Methanobacterium thermoautotrophicum): pdxS (O26762), pdxT (O26292)
- Methanothrix thermoacetophila (strain DSM 6194 / JCM 14653 / NBRC 101360 / PT) (Methanosaeta thermophila): pdxT (A0B7N4)
- Moorella thermoacetica (strain ATCC 39073 / JCM 9320): pdxT (Q2RMI9)
- Mycobacterium avium (strain 104): pdxS (A0QIC8), pdxT (A0QIC6)
- Mycobacterium bovis (strain ATCC BAA-935 / AF2122/97): pdxS (P60795), pdxT (Q7TY92)
- Mycobacterium bovis (strain BCG / Pasteur 1173P2): pdxS (A1KLV6), pdxT (A1KLV4)
- Mycobacterium bovis (strain BCG / Tokyo 172 / ATCC 35737 / TMC 1019): pdxS (C1AF77), pdxT (C1AF75)
- Mycobacterium leprae (strain Br4923): pdxS (B8ZUG3)
- Mycobacterium leprae (strain TN): pdxS (O07145), pdxT (Q9CCT5)
- Mycobacterium marinum (strain ATCC BAA-535 / M): pdxT (B2HN48)
- Mycobacterium sp. (strain JLS): pdxT (A3PYU8)
- Mycobacterium sp. (strain KMS): pdxT (A1UF87)
- Mycobacterium sp. (strain MCS): pdxT (Q1B9S6)
- Mycobacterium tuberculosis (strain ATCC 25177 / H37Ra): pdxS (A5U5V7), pdxT (A5U5V5)
- Mycobacterium tuberculosis (strain ATCC 25618 / H37Rv): pdxS (P9WII9), pdxT (P9WII7)
- Mycobacterium tuberculosis (strain CDC 1551 / Oshkosh): pdxS (P9WII8), pdxT (P9WII6)
- Mycobacterium ulcerans (strain Agy99): pdxT (A0PSY6)
- Mycobacteroides abscessus (strain ATCC 19977 / DSM 44196 / CCUG 20993 / CIP 104536 / JCM 13569 / NCTC 13031 / TMC 1543 / L948) (Mycobacterium abscessus): pdxT (B1MCJ8)
- Mycolicibacterium paratuberculosis (strain ATCC BAA-968 / K-10) (Mycobacterium paratuberculosis): pdxS (Q73WF0), pdxT (Q73WF2)
- Mycolicibacterium smegmatis (strain ATCC 700084 / mc(2)155) (Mycobacterium smegmatis): pdxS (A0QWG8), pdxT (A0QWH0)
- Mycolicibacterium vanbaalenii (strain DSM 7251 / JCM 13017 / BCRC 16820 / KCTC 9966 / NRRL B-24157 / PYR-1) (Mycobacterium vanbaalenii): pdxT (A1T876)
- Natranaerobius thermophilus (strain ATCC BAA-1301 / DSM 18059 / JW/NM-WN-LF): pdxS (B2A2Z7)
- Natronomonas pharaonis (strain ATCC 35678 / DSM 2160 / CIP 103997 / JCM 8858 / NBRC 14720 / NCIMB 2260 / Gabara) (Halobacterium pharaonis): pdxS (Q3INE8), pdxT (Q3IU60)
- Neurospora crassa (strain ATCC 24698 / 74-OR23-1A / CBS 708.71 / DSM 1257 / FGSC 987): pdx-1 (Q9C1K6)
- Niallia circulans (Bacillus circulans): pdxS (Q8L1A8), pdxT (Q8L1A7)
- Nitrosopumilus maritimus (strain SCM1): pdxT (A9A4S0)
- Nocardia farcinica (strain IFM 10152): pdxS (Q5YTD8), pdxT (Q5YTE0)
- Nocardioides sp. (strain ATCC BAA-499 / JS614): pdxT (A1SJA2)
- Oceanobacillus iheyensis (strain DSM 14371 / CIP 107618 / JCM 11309 / KCTC 3954 / HTE831): pdxS (Q8EN03), pdxT (Q8EN04)
- Oenococcus oeni (strain ATCC BAA-331 / PSU-1): pdxT (Q04F27)
- Oryza sativa subsp. japonica (Rice): PDX11 (Q69LA6), PDX12 (Q8W3D0)
- Paenarthrobacter aurescens (strain TC1): pdxT (A1R728)
- Parafrankia sp. (strain EAN1pec): pdxT (A8KZF0)
- Pasteurella multocida (strain Pm70): pdxS (Q9CLJ6), pdxT (Q9CLJ5)
- Pelotomaculum thermopropionicum (strain DSM 13744 / JCM 10971 / SI): pdxT (A5D6D2)
- Phaseolus vulgaris (Kidney bean) (French bean): PDX1 (Q9FT25)
- Picrophilus torridus (strain ATCC 700027 / DSM 9790 / JCM 10055 / NBRC 100828 / KAW 2/3): pdxS (Q6L2D8), pdxT (Q6L1R3)
- Plasmodium berghei: pdx1 (P0DMS0), pdx2 (Q4PJX5)
- Plasmodium falciparum (isolate 3D7): pdx1 (C6KT50), PDX2 (Q8IIK4)
- Protochlamydia amoebophila (strain UWE25): pdxS (Q6MEN8), pdxT (Q6MEN7)
- Pseudarthrobacter chlorophenolicus (strain ATCC 700700 / DSM 12829 / CIP 107037 / JCM 12360 / KCTC 9906 / NCIMB 13794 / A6) (Arthrobacter chlorophenolicus): pdxT (B8H9E0)
- Pseudothermotoga lettingae (strain ATCC BAA-301 / DSM 14385 / NBRC 107922 / TMO) (Thermotoga lettingae): pdxT (A8F840)
- Pyrobaculum aerophilum (strain ATCC 51768 / DSM 7523 / JCM 9630 / CIP 104966 / NBRC 100827 / IM2): pdxS (Q8ZUF0), pdxT (Q8ZUE9)
- Pyrobaculum arsenaticum (strain DSM 13514 / JCM 11321 / PZ6): pdxS (A4WHH6), pdxT (A4WHH5)
- Pyrobaculum calidifontis (strain DSM 21063 / JCM 11548 / VA1): pdxS (A3MSN0), pdxT (A3MSM9)
- Pyrobaculum islandicum (strain DSM 4184 / JCM 9189 / GEO3): pdxT (A1RU67)
- Pyrobaculum neutrophilum (strain DSM 2338 / JCM 9278 / NBRC 100436 / V24Sta) (Thermoproteus neutrophilus): pdxT (B1YB90)
- Pyrococcus abyssi (strain GE5 / Orsay): pdxS (Q9V0J7), pdxT (Q9V0J6)
- Pyrococcus furiosus (strain ATCC 43587 / DSM 3638 / JCM 8422 / Vc1): pdxS (Q8U0Q6), pdxT (Q8TH23)
- Pyrococcus horikoshii (strain ATCC 700860 / DSM 12428 / JCM 9974 / NBRC 100139 / OT-3): pdxS (O59080), pdxT (O59079)
- Renibacterium salmoninarum (strain ATCC 33209 / DSM 20767 / JCM 11484 / NBRC 15589 / NCIMB 2235): pdxT (A9WSE8)
- Rhodococcus jostii (strain RHA1): pdxT (Q0S1D2)
- Rhodococcus opacus (strain B4): pdxT (C1B4C5)
- Roseiflexus castenholzii (strain DSM 13941 / HLO8): pdxS (A7NQB8), pdxT (A7NQB7)
- Roseiflexus sp. (strain RS-1): pdxS (A5UY94), pdxT (A5UY93)
- Rubrobacter xylanophilus (strain DSM 9941 / JCM 11954 / NBRC 16129 / PRD-1): pdxT (Q1AWE7)
- Ruminiclostridium cellulolyticum (strain ATCC 35319 / DSM 5812 / JCM 6584 / H10) (Clostridium cellulolyticum): pdxS (B8I363), pdxT (B8I364)
- Saccharolobus islandicus (strain L.S.2.15 / Lassen #1) (Sulfolobus islandicus): pdxS (C3MQK8), pdxT (C3MQK7)
- Saccharolobus islandicus (strain M.14.25 / Kamchatka #1) (Sulfolobus islandicus): pdxS (C3MW86), pdxT (C3MW85)
- Saccharolobus islandicus (strain M.16.27) (Sulfolobus islandicus): pdxS (C3N6C8), pdxT (C3N6C7)
- Saccharolobus islandicus (strain M.16.4 / Kamchatka #3) (Sulfolobus islandicus): pdxS (C4KHU3), pdxT (C4KHU2)
- Saccharolobus islandicus (strain Y.G.57.14 / Yellowstone #1) (Sulfolobus islandicus): pdxS (C3NET6), pdxT (C3NET5)
- Saccharolobus islandicus (strain Y.N.15.51 / Yellowstone #2) (Sulfolobus islandicus): pdxS (C3NGV8), pdxT (C3NGV9)
- Saccharolobus solfataricus (strain ATCC 35092 / DSM 1617 / JCM 11322 / P2) (Sulfolobus solfataricus): pdxS (Q9UWX3), pdxT (Q9UWX4)
- Saccharomyces cerevisiae (strain ATCC 204508 / S288c) (Baker's yeast): SNO1 (Q03144), SNO2 (P53823), SNO3 (P43544), SNZ1 (Q03148), SNZ2 (P53824), SNZ3 (P43545)
- Saccharopolyspora erythraea (strain ATCC 11635 / DSM 40517 / JCM 4748 / NBRC 13426 / NCIMB 8594 / NRRL 2338): pdxT (A4FBA2)
- Salinispora arenicola (strain CNS-205): pdxS (A8LWZ4), pdxT (A8LWZ5)
- Salinispora tropica (strain ATCC BAA-916 / DSM 44818 / JCM 13857 / NBRC 105044 / CNB-440): pdxS (A4X5V3), pdxT (A4X5V4)
- Schizosaccharomyces pombe (strain 972 / ATCC 24843) (Fission yeast): snz1 (O14027)
- Shouchella clausii (strain KSM-K16) (Alkalihalobacillus clausii): pdxS (Q5WKW2), pdxT (Q5WKW1)
- Solibacter usitatus (strain Ellin6076): pdxT (Q02CB5)
- Staphylococcus aureus (strain COL): pdxS (Q5HIF5), pdxT (Q5HIF4)
- Staphylococcus aureus (strain JH1): pdxS (A6TYZ5), pdxT (A6TYZ6)
- Staphylococcus aureus (strain JH9): pdxS (A5IQ72), pdxT (A5IQ73)
- Staphylococcus aureus (strain MRSA252): pdxS (Q6GJF0), pdxT (Q6GJE9)
- Staphylococcus aureus (strain MSSA476): pdxS (Q6GBW9), pdxT (Q6GBW8)
- Staphylococcus aureus (strain MW2): pdxS (P60799), pdxT (Q7A1R6)
- Staphylococcus aureus (strain Mu3 / ATCC 700698): pdxS (A7WYT1), pdxT (A7WYT2)
- Staphylococcus aureus (strain Mu50 / ATCC 700699): pdxS (P60797), pdxT (Q99W83)
- Staphylococcus aureus (strain N315): pdxS (P60798), pdxT (Q7A7A1)
- Staphylococcus aureus (strain NCTC 8325 / PS 47): pdxS (Q2G0Q1), pdxT (Q2G0Q0)
- Staphylococcus aureus (strain Newman): pdxS (A6QEH1), pdxT (A6QEH2)
- Staphylococcus aureus (strain USA300 / TCH1516): pdxS (A8YZL5), pdxT (A8YZL6)
- Staphylococcus aureus (strain USA300): pdxS (Q2FJC1), pdxT (Q2FJC0)
- Staphylococcus aureus (strain bovine RF122 / ET3-1): pdxT (Q2YSE1)
- Staphylococcus carnosus (strain TM300): pdxS (B9DKX7), pdxT (B9DKX8)
- Staphylococcus epidermidis (strain ATCC 12228 / FDA PCI 1200): pdxS (Q8CQV7), pdxT (Q8CQV8)
- Staphylococcus epidermidis (strain ATCC 35984 / DSM 28319 / BCRC 17069 / CCUG 31568 / BM 3577 / RP62A): pdxS (Q5HRN5), pdxT (Q5HRN4)
- Staphylococcus haemolyticus (strain JCSC1435): pdxS (Q4L3H8), pdxT (Q4L3H9)
- Staphylococcus saprophyticus subsp. saprophyticus (strain ATCC 15305 / DSM 20229 / NCIMB 8711 / NCTC 7292 / S-41): pdxS (Q49V28), pdxT (Q49V29)
- Staphylothermus marinus (strain ATCC 43588 / DSM 3639 / JCM 9404 / F1): pdxT (A3DM32)
- Stellaria longipes (Longstalk starwort) (Alsine longipes): Q41348
- Streptococcus pneumoniae (strain 70585): pdxS (C1C863), pdxT (C1C862)
- Streptococcus pneumoniae (strain ATCC 700669 / Spain 23F-1): pdxS (B8ZL14), pdxT (B8ZL13)
- Streptococcus pneumoniae (strain ATCC BAA-255 / R6): pdxS (Q8DP71), pdxT (Q8DP72)
- Streptococcus pneumoniae (strain CGSP14): pdxT (B2IQT4)
- Streptococcus pneumoniae (strain Hungary19A-6): pdxS (B1ICP9), pdxT (B1ICP8)
- Streptococcus pneumoniae (strain JJA): pdxS (C1CF50), pdxT (C1CF49)
- Streptococcus pneumoniae (strain P1031): pdxS (C1CLG7), pdxT (C1CLG6)
- Streptococcus pneumoniae (strain Taiwan19F-14): pdxS (C1CQQ0), pdxT (C1CQQ1)
- Streptococcus pneumoniae serotype 19F (strain G54): pdxS (B5E5W1), pdxT (B5E5W0)
- Streptococcus pneumoniae serotype 2 (strain D39 / NCTC 7466): pdxS (Q04JN5), pdxT (Q04JN6)
- Streptococcus pneumoniae serotype 4 (strain ATCC BAA-334 / TIGR4): pdxS (Q97PX2), pdxT (Q97PX3)
- Streptomyces avermitilis (strain ATCC 31267 / DSM 46492 / JCM 5070 / NBRC 14893 / NCIMB 12804 / NRRL 8165 / MA-4680): pdxS (Q827U0), pdxT (Q81ZV5)
- Streptomyces coelicolor (strain ATCC BAA-471 / A3(2) / M145): pdxS (Q9L286), pdxT (Q9L287)
- Streptomyces griseus subsp. griseus (strain JCM 4626 / CBS 651.72 / NBRC 13350 / KCC S-0626 / ISP 5235): pdxT (B1W3G0)
- Suberites domuncula (Sponge): SNZERR (Q8WPW2)
- Sulfolobus acidocaldarius (strain ATCC 33909 / DSM 639 / JCM 8929 / NBRC 15157 / NCIMB 11770): pdxS (Q4J8L3), pdxT (Q4J8L2)
- Sulfurisphaera tokodaii (strain DSM 16993 / JCM 10545 / NBRC 100140 / 7) (Sulfolobus tokodaii): pdxS (Q971B3), pdxT (Q971B2)
- Syntrophus aciditrophicus (strain SB): pdxS (Q2LXR2), pdxT (Q2LXR3)
- Thermoanaerobacter pseudethanolicus (strain ATCC 33223 / 39E) (Clostridium thermohydrosulfuricum): pdxS (B0KAS1), pdxT (B0KAS0)
- Thermoanaerobacter sp. (strain X514): pdxS (B0K4N7), pdxT (B0K4N6)
- Thermobifida fusca (strain YX): pdxT (Q47N39)
- Thermococcus gammatolerans (strain DSM 15229 / JCM 11827 / EJ3): pdxS (C5A4G9), pdxT (C5A4H0)
- Thermococcus kodakarensis (strain ATCC BAA-918 / JCM 12380 / KOD1) (Pyrococcus kodakaraensis (strain KOD1)): pdxS (Q5JFR1), pdxT (Q5JFR2)
- Thermococcus onnurineus (strain NA1): pdxS (B6YVQ7), pdxT (B6YVQ8)
- Thermoplasma acidophilum (strain ATCC 25905 / DSM 1728 / JCM 9062 / NBRC 15155 / AMRC-C165): pdxS (Q9HKS5), pdxT (Q9HM60)
- Thermoplasma volcanium (strain ATCC 51530 / DSM 4299 / JCM 9571 / NBRC 15438 / GSS1): pdxS (Q979Y3), pdxT (Q97CP5)
- Thermosipho africanus (strain TCF52B): pdxT (B7IEZ6)
- Thermosipho melanesiensis (strain DSM 12029 / CIP 104789 / BI429): pdxT (A6LP41)
- Thermotoga maritima (strain ATCC 43589 / DSM 3109 / JCM 10099 / NBRC 100826 / MSB8): pdxS (Q9WYU4), pdxT (Q9WYU3)
- Thermotoga neapolitana (strain ATCC 49049 / DSM 4359 / NBRC 107923 / NS-E): pdxT (B9KBI1)
- Thermotoga petrophila (strain ATCC BAA-488 / DSM 13995 / JCM 10881 / RKU-1): pdxS (A5IJU8), pdxT (A5IJU9)
- Thermotoga sp. (strain RQ2): pdxS (B1L920), pdxT (B1L921)
- Thermus thermophilus (strain ATCC 27634 / DSM 579 / HB8): pdxS (Q5SKD9), pdxT (Q5SKD6)
- Thermus thermophilus (strain ATCC BAA-163 / DSM 7039 / HB27): pdxS (Q72KG1), pdxT (Q72KF8)
- Treponema denticola (strain ATCC 35405 / DSM 14222 / CIP 103919 / JCM 8153 / KCTC 15104): pdxS (Q73QI7)
- Tropheryma whipplei (strain TW08/27) (Whipple's bacillus): pdxS (Q83HM5), pdxT (Q83HM6)
- Tropheryma whipplei (strain Twist) (Whipple's bacillus): pdxS (Q83MZ9), pdxT (Q83GK3)
